# Ppp1r2 (protein phosphatase 1, regulatory (inhibitor) subunit 2)

Organism: Rattus norvegicus
Source: PhosphoSitePlus regulatory sites

Modified sites with a known effect (2):
- S44 phosphorylation: EEELSKKsQKWDEMN | function: enzymatic activity, induced | process: neural plasticity | PMID 23825423
- T73 phosphorylation: MKIDEPDtPYHNMIG | domain IPP-2 | function: molecular association, regulation | protein binding: PPP1CA (disrupted) | PMID 24189275

Protein type: Inhibitor; Motility/polarity/chemotaxis; Protein phosphatase, regulatory subunit
UniProt: P50411
